A biochemical reaction

[Equation]
Cephalosporin C + CoA <=> Deacetylcephalosporin C + Acetyl-CoA

[Compounds]
  CoA (C00010, C21H36N7O16P3S)
  Acetyl-CoA (C00024, C23H38N7O17P3S)
  Cephalosporin C (C00916, C16H21N3O8S)
  Deacetylcephalosporin C (C03112, C14H19N3O7S)

[Substrate-product pairs]
  CoA / Acetyl-CoA (RC00004)
  Cephalosporin C / Deacetylcephalosporin C (RC00041)

[Pathways]
  Penicillin and cephalosporin biosynthesis (map00311)
  Metabolic pathways (map01100)

This reaction is acetyl-CoA:deacetylcephalosporin-C O-acetyltransferase.
KEGG reaction R03064

[Enzymes]
  deacetylcephalosporin-C acetyltransferase (EC 2.3.1.175)

[Orthologs]
  deacetylcephalosporin-C acetyltransferase (cefG, K12747)

[Cross-references]
  RHEA: 23863
